SP (Substance P) release, Local increase of SP leads to Increased Respiratory irritability and Chronic Cough,
Key event relationship 1772, AOP-Wiki
Upstream event: SP (Substance P) release, Local increase of SP
Downstream event: Increased Respiratory irritability and Chronic Cough,

Part of:
- Volatile Organic Chemicals Activate TRPA1 Receptor to Induce Sensory Pulmonary Irritation (AOP 196)